Spermidine biosynthesis in Shigella flexneri

Class: Amine and polyamine biosynthesis

Sub-pathway: spermidine from putrescine
Step 1 of 1: Polyamine aminopropyltransferase, gene speE (SF0118), UniProt Q83MF0, EC 2.5.1.16
  S-adenosyl 3-(methylsulfanyl)propylamine + putrescine = S-methyl-5'-thioadenosine + spermidine + H(+) [RHEA:12721]
  Location: Cytoplasm
  Function: Catalyzes the irreversible transfer of a propylamine group from the amino donor S-adenosylmethioninamine (decarboxy-AdoMet) to putrescine (1,4-diaminobutane) to yield spermidine.
  Evidence for the pathway: by sequence model
